Reaction: N-formyl-4-amino-5-aminomethyl-2-methylpyrimidine + H2O = formate + 4-amino-5-aminomethyl-2-methylpyrimidine
Mass and charge balanced.
Compounds:
- N-formyl-4-amino-5-aminomethyl-2-methylpyrimidine (MNXM17827; chebi:85895), C7H10N4O, charge 0, SMILES CC1=NC=C(CNC=O)C(N)=N1
- H2O (WATER; mnx:WATER), H2O, charge 0, SMILES [H]O[H]
- formate (MNXM39; chebi:15740), CHO2, charge -1, SMILES [H]C(=O)[O-]
- 4-amino-5-aminomethyl-2-methylpyrimidine (MNXM4998; chebi:63416), C6H11N4, charge 1, SMILES CC1=NC(N)=C(C[NH3+])C=N1

The same reaction in each source database:
- KEGG: N-Formyl-4-amino-5-aminomethyl-2-methylpyrimidine + H2O <=> 4-Amino-5-aminomethyl-2-methylpyrimidine + Formate
- MetaCyc: formylaminopyrimidine + H2O => aminomethylpyrimidine + formate
- Rhea: N-formyl-4-amino-5-aminomethyl-2-methylpyrimidine + H2O = 4-amino-5-aminomethyl-2-methylpyrimidine + formate
- ModelSEED: H2O + N-Formyl-4-amino-5-aminomethyl-2-methylpyrimidine = Formate + H+ + 4-Amino-5-aminomethyl-2-methylpyrimidine

Names: N-formyl-4-amino-5-aminomethyl-2-methylpyrimidine amidohydrolase; formylaminopyrimidine deformylase; RXN-12612.c
EC numbers: 3.5.1; 3.5.1.-
Source identifiers: KEGG R11313, MetaCyc RXN-12612, Rhea 46212, ModelSEED rxn23044
MetaNetX MNXR114611
